Rab11 family-interacting protein 4 (gene RAB11FIP4, UniProt Q86YS3, HMDBP08541, locus 17q11.2); also called Arfophilin-2, FIP4-Rab11, Rab11-FIP4

Organism: Homo sapiens
Location: Peripheral membrane protein; Cleavage furrow; Midbody; Recycling endosome membrane
General function: Involved in calcium ion binding
Specific function: Acts as a regulator of endocytic traffic by participating in membrane delivery. Required for the abcission step in cytokinesis, possibly by acting as an 'address tag' delivering recycling endosome membranes to the cleavage furrow during late cytokinesis. In case of infection by HCMV (human cytomegalovirus), may participate in egress of the virus out of nucleus; this function is independent of ARF6
Domains: RBD-FIP (PF09457)

Associated metabolites
Guanosine triphosphate

Gene Ontology
Component: organelle; membrane-bounded organelle; intracellular membrane-bounded organelle
Function: ion binding; calcium ion binding; binding; metal ion binding; cation binding
Process: establishment of localization; transport; protein transport

References
PMID 14702039, PMID 15489334, PMID 11347906, PMID 17974005, PMID 16148947, PMID 11944901, PMID 12470645, PMID 12696059, PMID 12857874, PMID 15601896, PMID 19761540